Schematic presentation of the anti-TNBC mechanism of Ilamycin C
Ilamycin C induces apoptosis and inhibits migration and invasion in triple-negative breast cancer by suppressing IL-6/STAT3 pathway. Qing Xie, et al. J Hematol Oncol. 2019;12:60. PMC6558915, Fig. 10

Schematic presentation of the anti-TNBC mechanism of Ilamycin C. The inhibition of IL-6 induced JAK2/STAT3 phosphorylation by Ilamycin C abrogates the function of p-STAT3 through decreasing the level of p-STAT3 in the nucleus, thus further regulating the expressions of its downstream target genes, which ultimately contributed to promote Bax/Bcl-2-related caspase-dependent apoptosis and suppress migration and invasion through MMP2/MMP9/vimentin/fascin in TNBC cells

Possible Homo sapiens genes, matched automatically to the figure's text: PARP1, MMP9, MMP2, STAT3, BAX, JAK2
